Erythratidine
KEGG compound C09424

Properties:
Formula: C19H25NO4
Exact mass: 331.1784
Mol weight: 331.41

Classification:
Phytochemical compounds > Alkaloids > Alkaloids derived from tyrosine > Isoquinoline alkaloids

Cross-references:
CAS: 41431-22-5
PubChem: 11615
ChEBI: 4839
KNApSAcK: C00001852
NIKKAJI: J586.028H
